The MEK5–extracellular signal-regulated kinase 5 (ERK5) pathway with activators and downstream effectors
Impact of ERK5 on the Hallmarks of Cancer. Barbara Stecca, et al. Int J Mol Sci. 2019 Mar;20(6):1426. PMC6471124, F1

Schematic representation of the MEK5–extracellular signal-regulated kinase 5 (ERK5) pathway with activators and downstream effectors.

Candidate Homo sapiens genes, from OCR of the figure and alias matching: CDK1, PML, FOXO3, STAT3, GSK3B, IL1B, FGF2, HIF1A
